A KEGG ortholog group

## Diseases
- Congenital disorders of glycosylation type I (H00118)

## Functional classification
- KEGG Orthology (KO) > Brite Hierarchies > Protein families: metabolism > Glycosyltransferases
- Glycosyltransferases > Others > Other glycosyltransferases

Name of this ortholog: mannose-P-dolichol utilization defect 1
KEGG ortholog K09660
Symbol: MPDU1

## Genes in model organisms
- Homo sapiens (human): MPDU1
- Mus musculus (house mouse): Mpdu1
- Drosophila melanogaster (fruit fly): CG3792
- Caenorhabditis elegans (nematode): mpdu-1
- Arabidopsis thaliana (thale cress): AT4G07390, AT5G59470
- Rattus norvegicus (rat): Mpdu1
- Danio rerio (zebrafish): mpdu1b, mpdu1a
- Oryza sativa japonica (Japanese rice): 4343225

## References
- Anand M et al. Requirement of the Lec35 gene for all known classes of monosaccharide-P-dolichol-dependent glycosyltransferase reactions in mammals. Mol Biol Cell 12:487-501 (2001) doi:10.1091/mbc.12.2.487
